Relations of Homo sapiens CASR in PhosphoSitePlus, through Pathway Commons

CASR has its phosphorylation controlled by PRKCA [PMID 9694886, 12356761, 12409307, 15212956, 17376781, 20233724 and 5 more].